DTTP biosynthesis in Geobacter sulfurreducens (strain ATCC 51573 / DSM 12127 / PCA)

Class: Pyrimidine metabolism

Member: Flavin-dependent thymidylate synthase, gene thyX (GSU3106), UniProt Q748A9, EC 2.1.1.148
  dUMP + (6R)-5,10-methylene-5,6,7,8-tetrahydrofolate + NADPH + H(+) = dTMP + (6S)-5,6,7,8-tetrahydrofolate + NADP(+) [RHEA:29043]
  Cofactors: FAD
  Evidence for the pathway: by sequence model
